MNXR201942: reaction in the MetaNetX namespace

Reaction: CMP [side 1] + CTP [side 2] = CMP [side 2] + CTP [side 1]
Mass and charge balanced. Transport between compartments.

The same reaction in each source database:
- Rhea 73603: CTP(out) + CMP(in) = CTP(in) + CMP(out)
